CD300A promotes tumor progression by PECAM1, ADCY7 and AKT pathway in acute myeloid leukemia
CD300A promotes tumor progression by PECAM1, ADCY7 and AKT pathway in acute myeloid leukemia. Xiaogang Sun, et al. Oncotarget. 2018 Jun 8;9(44):27574-27584. PMC6007949, F6

CD300A regulated PECAM1 expression, then activated the AKT/mTOR pathway, up-regulated P70 to promote proliferation, and at the same time down-regulated the apoptosis factor to inhibit apoptosis in human AML.

Candidate Homo sapiens genes, from OCR of the figure and alias matching: ADCY7, CD300A, PECAM1, BAX, MTOR
